Caption: Visualization of dynamic pathways of primary and phenolic metabolites. (a) Yellow fills indicate enzymes that cause changes in the pathway, while green fills indicate metabolites with significant changes in the pathway. The flavanone metabolic pathway is represented by pink boxes, the flavonol metabolic pathway by green boxes, and the monolignol metabolic pathway by blue boxes. In the heat map, the color pink denotes that UV-B duress has almost no impact on the enzyme, the color light purple denotes that UV-B radiation inhibits the enzyme’s activity, and the color dark purple denotes that UV-B radiation increases the enzyme’s activity; likewise, a metabolite’s light brown hue suggests that UV-B radiation is downregulating it, whereas a metabolite’s dark brown color indicates that UV-B radiation is upregulating it. (b–d) L-phenylalanine, naringenin chalcone, and Trans-5-O-(p-Coumaroyl) shikimate all show significant alterations. Significant difference (* p < 0.05)
Paper: Rhododendron chrysanthum’s Primary Metabolites Are Converted to Phenolics More Quickly When Exposed to UV-B Radiation. Fushuai Gong, et al. Biomolecules. 2023 Dec;13(12). PMC10742171, F6
Pathway figure: Visualization of dynamic pathways of primary and phenolic metabolites
